Organism: Homo sapiens
Source: PhosphoSitePlus regulatory sites

Modified sites with a known effect (7):
- Y1198 phosphorylation: QVARGMEyLAEQKFV | domain PK_Tyr_Ser-Thr | function: enzymatic activity, induced | process: transcription, induced | note: relieves inhibition on Ron activation imposed by the JM-C region | PMID 24739671
- Y1238 phosphorylation: RDILDREyYSVQQHR | domain PK_Tyr_Ser-Thr | function: protein conformation; phosphorylation; enzymatic activity, induced | process: cell cycle regulation; carcinogenesis, inhibited; cell growth, inhibited | PMID 20726546; 24739671; 35569509
- Y1239 phosphorylation: DILDREYySVQQHRH | domain PK_Tyr_Ser-Thr | function: phosphorylation; enzymatic activity, induced | process: cell cycle regulation; carcinogenesis, inhibited; cell growth, inhibited | PMID 24739671; 35569509
- Y1317 phosphorylation: EYCPDSLyQVMQQCW | domain PK_Tyr_Ser-Thr | process: cell growth, altered | PMID 11064459
- Y1353 phosphorylation: SALLGDHyVQLPATY | function: molecular association, regulation; phosphorylation | process: cell growth, altered | protein binding: Met (induced) | PMID 10871856; 11064459
- Y1360 phosphorylation: YVQLPATyMNLGPST | function: molecular association, regulation; phosphorylation | process: cell growth, altered | protein binding: Met (induced) | PMID 10871856; 11064459
- S1394 phosphorylation: VRRPRPLsEPPRPT_ | function: molecular association, regulation | protein binding: 14-3-3 beta (induced) | PMID 12919677; 14505491

Protein: MST1R (macrophage stimulating 1 receptor)
Protein type: EC 2.7.10.1; KINASE; Kinase, protein; Membrane protein, integral; Protein kinase, TK; Protein kinase, tyrosine (receptor)
UniProt: Q04912
